Regulon: RpoH regulon
Species: Desulfovibrio piger ATCC 29098
Database: RegPrecise 3
Biological process: Heat shock response
Effector: Heat shock
Regulator family: Sigma70
Regulator locus tag: DESPIG_01221
Regulog: RpoH - Desulfovibrionales
Regulator type: Transcription factor
Size: 4 genes in 2 operons
Method: comparative genomics reconstruction; positions are relative to the first gene's start codon

Regulated operons:
Operon rpoZ-dnaJ-DESPIG_02497
  Site: CTTGACA-(12)-ACCAAT at -147 (score 6.1)
  rpoZ (DESPIG_02499): DNA-directed RNA polymerase omega subunit (EC 2.7.7.6)
  dnaJ (DESPIG_02498): Chaperone protein DnaJ
  DESPIG_02497: hypothetical protein
Operon rpoH
  Site: CCGGAAG-(13)-CCCCAT at -247 (score 5.5)
  rpoH (DESPIG_01221): Heat shock sigma factor RpoH (rpoH)
